ZNG1E (Homo sapiens): relations recorded in Comparative Toxicogenomics Database
Gene-to-gene relations here were derived automatically, often by joining two papers through a shared chemical. They need not mean that one gene acts on the other.

ZNG1E is affected by CGP 52608 [PMID 28238834]; CH-223191 [PMID 28655636]; N(alpha)-methyl-L-tryptophan [PMID 31054353]; Resveratrol [PMID 23557933]; acrolein [PMID 32699268]; aflatoxin B1 [PMID 27153756]; alpha-pinene [PMID 32699268]; antimycin A [PMID 33512557]; aristolochic acid A [PMID 33212167]; cisplatin [PMID 27392435]; deguelin [PMID 33512557]; dicrotophos [PMID 28302478]; fenpyroximate [PMID 33512557]; folic acid [PMID 21867686]; ozone [PMID 32699268]; rotenone [PMID 33512557]; silicon dioxide [PMID 34973136]; tebufenpyrad [PMID 33512557]; titanium dioxide [PMID 34973136]; volatile organic compound [PMID 32699268].
ZNG1E is in a complex with RORA.